Pathway figure: Proposed model by which peroxynitrite-mediated activating transcription factor 3 and glucokinase nitration in ethanol-fed mice trigger metabolic syndrome through pancreatic Beta-cell dysfunction and apoptosis
Paper: Chronic alcohol consumption potentiates the development of diabetes through pancreatic β-cell dysfunction. Ji Yeon Kim, et al. World J Biol Chem. 2015 Feb 26;6(1):1-15. PMC4317634, F2

Caption: Proposed model by which peroxynitrite-mediated activating transcription factor 3 and glucokinase nitration in ethanol-fed mice trigger metabolic syndrome through pancreatic β-cell dysfunction and apoptosis. A: Under normal conditions, when glucose is taken up by pancreatic β-cells, it is converted to glucose-6-phosphate by glucokinase. Pyruvate transferred into the mitochondria activates the TCA cycle, which produces ATP. Increased ATP/ADP ratios prevent potassium efflux via inhibiting potassium channels and opening calcium channels. Increased intracellular calcium levels activate insulin maturation and its secretion; B: In mice fed with a 5% (v/v) ethanol diet for 8 wk, glucokinase (GCK) protein expression was significantly decreased in pancreatic tissues and isolated islet cells; C: Ethanol-fed mice showed high expression of activating transcription factor (ATF) 3. ATF3 is regulated by the ethanol metabolism pathway because ethanol-induced ATF3 was significantly decreased by 4-methylpyrazole, an inhibitor of cytochrome P450 2E1. ATF3 expression is regulated by the peroxynitrite-dependent pathway, but ATF3 did not affect the ethanol-mediated production of peroxynitrite. Despite this discrepancy, the C-terminal domain of ATF3 is involved in the downregulation of GCK. However, the role of ATF3 and the exact regulatory mechanisms involved in GCK downregulation are still not fully understood; D: Ethanol-produced peroxynitrite significantly increased GCK nitration on tyrosine residues; this effect was abolished by an iNOS inhibitor, L-NMMA, or the peroxynitrite scavengers, uric acid and deferoxamine. Interestingly, the nitrated GCK was more susceptible to ubiquitination than were the native proteins of control cells, making it vulnerable to degradation; E: Cells with downregulated GCK expression lack the ability to synthesize insulin and eventually progress to apoptosis. Mice lacking the ability to produce insulin may easily develop metabolic syndrome with impaired glucose tolerance and insulin insensitivity, resulting in type 2 diabetes.
